MetaCyc pathway: UDP-N-acetylmuramoyl-pentapeptide biosynthesis I (meso-diaminopimelate containing)

10 reactions in ModelSEED biochemistry, ordered through shared intermediates.

1. rxn00461 | Phosphoenolpyruvate:UDP-N-acetyl-D-glucosamine 1-carboxyvinyl-transferase | UDP-N-acetylglucosamine + Phosphoenolpyruvate <=> Phosphate + UDP-N-acetylglucosamine enolpyruvate | EC 2.5.1.7
2. rxn02285 | UDP-N-acetylmuramate:NADP+ oxidoreductase | NADPH + H+ + UDP-N-acetylglucosamine enolpyruvate => NADP + UDP-MurNAc | EC 1.1.1.158, 1.3.1.98; dG'0 -15.4 +/- 0.4 kcal/mol (eQuilibrator)
3. rxn02286 | UDP-N-acetylmuramate:L-alanine ligase (ADP-forming) | ATP + L-Alanine + UDP-MurNAc <=> ADP + Phosphate + H+ + UDP-N-acetylmuramoyl-L-alanine | EC 6.3.2.8; dG'0 -4.2 +/- 0.6 kcal/mol (eQuilibrator)
4. rxn02008 | UDP-N-acetylmuramoyl-L-alanine:D-glutamate ligase(ADP-forming) | ATP + D-Glutamate + UDP-N-acetylmuramoyl-L-alanine <=> ADP + Phosphate + H+ + UDP-N-acetylmuramoyl-L-alanyl-D-glutamate | EC 6.3.2.9
5. rxn02011 | UDP-N-acetylmuramoyl-L-alanyl-D-glutamate:(L)-meso-2,6-diaminoheptanedioate gamma-ligase (ADP-forming) | ATP + meso-2,6-Diaminopimelate + UDP-N-acetylmuramoyl-L-alanyl-D-glutamate <=> ADP + Phosphate + H+ + UDP-N-acetylmuramoyl-L-alanyl-D-gamma-glutamyl-meso-2-6-diaminopimelate | EC 6.3.2.13; dG'0 -4.9 +/- 0.6 kcal/mol (eQuilibrator)
6. rxn03164 | UDP-N-acetylmuramoyl-L-alanyl-D-glutamyl-meso-2,6-diaminoheptanedioate:D-alanyl-D-alanine ligase(ADP-forming) | ATP + Ala-Ala + UDP-N-acetylmuramoyl-L-alanyl-D-gamma-glutamyl-meso-2-6-diaminopimelate <=> ADP + Phosphate + H+ + UDP-N-acetylmuramoyl-L-alanyl-D-glutamyl-6-carboxy-L-lysyl-D-alanyl- D-alanine | EC 6.3.2.10, 6.3.2.15
7. rxn00851 | D-alanine:D-alanine ligase (ADP-forming) | ATP + 2 D-Alanine <=> ADP + Phosphate + H+ + Ala-Ala | EC 6.3.2.4
8. rxn39472 | UDP-N-acetylmuramoyl-L-alanyl-D-glutamyl-meso-2,6-diaminoheptanedioate:D-alanyl-D-alanine ligase(ADP-forming) | ATP + Ala-Ala + UDP-N-acetylmuramoyl-L-alanyl-D-gamma-glutamyl-meso-2-6-diaminopimelate <=> ADP + Phosphate + H+ + UDP-N-acetylmuramoyl-L-Ala-D-gamma-Glu-6-carboxy-L-Lys-(D-Ala)2 | dG'0 -5.0 +/- 0.5 kcal/mol (eQuilibrator)
9. rxn42156 | unnamed reaction | (nothing) => L-Glutamate | EC 5.1.1.3; dG'0 -164.1 +/- 0.8 kcal/mol (Group contribution)
10. rxn00193 | glutamate racemase | L-Glutamate <=> D-Glutamate | EC 5.1.1.3; dG'0 -0.0 +/- 0.0 kcal/mol (openTECR)

Classes: UDP-N-Acetylmuramoyl-Pentapeptide Biosynthesis; Peptidoglycan Biosynthesis; Cell Wall Biosynthesis; Cell Structure Biosynthesis

Contained in: peptidoglycan biosynthesis I (meso-diaminopimelate containing); peptidoglycan biosynthesis III (mycobacteria)